LIMK1 (LIM domain kinase 1)
Homo sapiens, PhosphoSitePlus regulatory sites

Protein type: EC 2.7.11.1; KINASE; Kinase, protein; Protein kinase, Ser/Thr (non-receptor); Protein kinase, TKL
UniProt: P53667

Modified sites with a known effect (3):
- S307 phosphorylation: DRSPGAGsLGSPASQ | function: intracellular localization; enzymatic activity, induced | process: cell cycle regulation; cytoskeletal reorganization | PMID 22214762
- S323 phosphorylation: KDLGRSEsLRVVCRP | function: enzymatic activity, induced | process: cell motility, altered | note: important for VEGF-induced stress fiber formation | PMID 16456544
- T508 phosphorylation: PDRKKRYtVVGNPYW | domain PK_Tyr_Ser-Thr | function: activity, induced; molecular association, regulation; phosphorylation; enzymatic activity, induced | process: cell cycle regulation; cell motility, induced | protein binding: NISCH (induced) | note: cytokinesis failure that acted as a precursor to centrosome ampli?cation; neutrophil crawling behavior | PMID 10652353; 11784854; 15660133; 18332102; 21423216; 22214762; 23934191; 29058761
